Regulon: YKL222C regulon
Organism: Saccharomyces cerevisiae S288c
Source: YEASTRACT+
Targets: 62 genes: 0 with DNA binding evidence, 62 with expression evidence, 0 with both
Sign: positive means that the factor raises the gene's expression
Systematic name: YKL222C
Product: uncharacterized protein

Microarray analysis - wt vs TF mutant (indirect evidence; Onda 2004, PMID 15145054). Strain S288c. Condition: YPGal + Adenine. Genes positively regulated (2):
SNQ2, YOR1

Microarray analysis - WT vs TF Deletion (indirect evidence; Reimand 2010, PMID 20385592). Strain BY4741; S288C; R1158. Condition: Standard YPD conditions Dataset ewxtracted from The Longhorn Array Database (LAD). Transcription factor gene deletion. Genes negatively regulated (28):
PHO5, PAF1, PHO89, FUB1, MED2, YDR095C, ENT5, PHM6, SXM1, RRP17, COG3, BOL2, MET13, CGR1, PGD1, CLB6, RTT107, DCG1, MBR1, RQT4, YKR033C, RIX7, YLR297W, RCH1, IZH2,
GPN2, GRX7, YFL013W-A

Microarray analysis - WT vs TF Deletion (indirect evidence; Reimand 2010, PMID 20385592). Strain BY4741; S288C; R1158. Condition: Standard YPD conditions Dataset ewxtracted from The Longhorn Array Database (LAD). Transcription factor gene deletion. Genes positively regulated (31):
DER1, PGS1, YCR087W, YDL242W, PTP1, VAM6, YDL011C, SMB1, YRF1-2, YFL068W, BUD9, DIE2, YRF1-3, YHR219W, MHO1, BAT2, YKL222C, RNP1, YLR177W, YRF1-4, YRF1-5, COG5, MCH4, YOL075C, AKR2,
WHI2, YRF1-7, PBI1, SWI1, YBL112C, NUP170

Microarray analysis - wt vs TF mutant (indirect evidence; Reimand 2010, PMID 20385592). Strain S288c. Condition: YPD medium; mid-log phase. Genes positively regulated (1):
BUD3
